mannitol biosynthesis

Organisms with evidence: Pseudomonas aeruginosa, Escherichia coli str. K-12 substr. MG1655, Pyrococcus horikoshii, Sulfurisphaera tokodaii, Apium graveolens, Eimeria tenella, Ectocarpus siliculosus
Source: MetaCyc

Reaction steps:
1. β-D-fructofuranose 6-phosphate <=> D-mannopyranose 6-phosphate (EC 5.3.1.8; MANNPISOM-RXN)
   enzyme: phosphomannose isomerase, gene not recorded
   enzyme: phosphomannose isomerase [Pseudomonas aeruginosa], encoded by algA (PA3551); activated by Co2+, Ni2+, Mg2+, Mn2+; inhibited by L-dithiothreitol
   enzyme: mannose-6-phosphate isomerase [Escherichia coli], encoded by manA (b1613); cofactors: Zn2+; inhibited by 5-phospho-D-arabinonohydroxamate (competitive); located in cytosol
   enzyme: phosphomannose isomerase [Pyrococcus horikoshii], encoded by PH0925 (O58649)
   enzyme: mannose-6-phosphate isomerase [Sulfolobus tokodaii], encoded by ST0242 (STK_02420)
   enzyme: phosphomannose isomerase, gene not recorded; inhibited by 2-deoxy-6-phospho-D-gluconate (competitive), D-erythrose 4-phosphate (competitive), D-mannitol 1-phosphate (competitive), D-mannonate 6-phosphate (competitive)
2. D-mannopyranose 6-phosphate + NADPH + H+ => NADP+ + D-mannitol 1-phosphate (EC 1.1.1.224; MANNOSE-6-PHOSPHATE-6-REDUCTASE-RXN)
   enzyme: mannose 6-phosphate reductase [Apium graveolens], encoded by M6PR (P92923); located in cytosol
3. H2O + D-mannitol 1-phosphate => phosphate + D-mannitol (EC 3.1.3.22; MANNITOL-1-PHOSPHATASE-RXN)
   enzyme: mannitol-1-phosphatase [Escherichia coli], encoded by hxpA (b2293), hxpB (b1727); located in cytosol
   enzyme: mannose-1-phosphate phosphatase, gene not recorded; inhibited by EDTA
   enzyme: mannitol-1-phosphatase [Eimeria tenella], encoded by AF032462 (O43980); inhibited by fluoride, diethylpyrocarbonate
   enzyme: mannitol-1-phosphatase [Ectocarpus siliculosus], encoded by M1Pase2 (D8LC90); located in cytosol

Genes (9): algA, manA, PH0925, ST0242, M6PR, hxpA, hxpB, AF032462, M1Pase2

Identifier: PWY-3881
Pathway class: Alditol Biosynthesis
Expected taxonomic range: Tracheophyta
